Organism: Mus musculus
Source: iPTMnet
Note: the organism is that of the substrates

Substrates (phosphorylation sites) (1):
- Rp9 (retinitis pigmentosa 9 (human)): S204 (UniProt); S206 (UniProt); PMID 10931201

Enzyme: PIM1
